MNXR165296: reaction in the MetaNetX namespace

Reaction: (22R)-22,26-dihydroxycholesterol + an oxidized flavin + H2O = a reduced flavin + O2 + (22R)-hydroxycholesterol
Not balanced or not checked.
Compounds:
- (22R)-22,26-dihydroxycholesterol (MNXM481829; metacycM:CPD-18643), C27H46O3, charge 0, SMILES CC(CO)CC[C@@H](O)[C@@H](C)[C@H]1CC[C@H]2[C@@H]3CC=C4C[C@@H](O)CC[C@]4(C)[C@H]3CC[C@]12C
- an oxidized flavin (MNXM729100; chebi:60531), C12H8N4O2*, charge -1, SMILES [*]N1C2=CC(C)=C(C)C=C2N=C2C(=O)[N-]C(=O)N=C21
- H2O (WATER; mnx:WATER), H2O, charge 0, SMILES [H]O[H]
- a reduced flavin (MNXM728238; chebi:62787), C12H11N4O2*, charge 0, SMILES [*]N1C2=CC(C)=C(C)C=C2NC2=C1NC(=O)NC2=O
- O2 (MNXM735438; chebi:15379), O2, charge 0, SMILES O=O
- (22R)-hydroxycholesterol (MNXM90173; chebi:67237), C27H46O2, charge 0, SMILES CC(C)CC[C@@H](O)[C@@H](C)[C@H]1CC[C@H]2[C@@H]3CC=C4C[C@@H](O)CC[C@]4(C)[C@H]3CC[C@]12C
EC numbers: 1.14.13

The same reaction in each source database:
- MetaCyc RXN18C3-3: (22R)-22-hydroxycholesterol + dioxygen + a reduced [NADPH-hemoprotein reductase] => (22R)-22,26-dihydroxycholesterol + H2O + an oxidized [NADPH-hemoprotein reductase]
